Curated chemical-gene interactions, Comparative Toxicogenomics Database
Organism: Homo sapiens

The compound results in increased activity of protein mutant form:
- GABRR1 (PMID 24078264)

Interactions in context:
- the compound promotes the reaction [gamma-Aminobutyric Acid results in increased activity of [GABRA1 protein binds to GABRB2 protein binds to GABRG2 protein]] (PMID 24078264)
- the compound promotes the reaction [gamma-Aminobutyric Acid results in increased activity of [GABRA2 protein binds to GABRB2 protein binds to GABRG2 protein]] (PMID 24078264)
- the compound promotes the reaction [gamma-Aminobutyric Acid results in increased activity of GABRR1 protein] (PMID 24078264)
- the compound promotes the reaction [gamma-Aminobutyric Acid results in increased activity of GABRR1 protein mutant form] (PMID 24078264)

Compound: 6-methoxyflavanone (MeSH C000598908)
